Glyoxylate and dicarboxylate metabolism in an organism that the file does not name
Subsystem of Published model iAN840m, a genome-scale metabolic model of an organism that the file does not name. It holds 1 reaction and 1 gene.
The model file names no subsystems; reactions are grouped by the subsystem or pathway that their identifiers have in BiGG, VMH, KEGG or MetaCyc, so a group may be only a fragment of its pathway.

- 2 Hydroxy 3 oxopropanoate + H_H + Nicotinamide adenine dinucleotide reduced → R Glycerate + NAD+ in the cytosol. tartronate semialdehyde reductase, encoded by mmsB.